Regulated operon: mmr
Organism: Bacillus subtilis 168
Source: DBTBS 4.1

Genes
Genes Synonyms Direction Genome position Function COG ID
mmr
- 3857017..3858417 COG2814G

Operon evidence: Genome analysis
Reference: Presecan E, et al. (1997)

Promoters

No Data

Terminator

Terminator sequence Absolute position Position from stop codon Free energy [kcal/mol] Downstream of
ATCAACACATTCGTCCCTTTTAGAGGGATGGGTGTGTTTTTTTATTTGAAT
     >>>>>>>>>>>>>>   <<<<<<<<<<<<<<
3856719..3856749
268..298
-21.2
mmr
